Organism: Homo sapiens

Regulation collected from pathway and interaction resources:
- AR (Androgen receptor) regulates transcription of [this gene product] [HTRIdb; PMID 20610535]
- Small molecules without a cited paper, each acts on [this gene product]: 30323, 31703 [CancerDrugsDB]
- Binding partners, no direction known: EEF1G [HPRD, SPIKE; PMID 16189514]; KCNJ11 [HPRD, MPPI; PMID 10093054]

Intercellular roles and location: cell surface, intracellular, receptor, transmembrane, transporter

Target: ABCC9
Identifier: O60706
Protein name: ATP-binding cassette sub-family C member 9